N-Acetyl-beta-D-mannosaminyl-(1->4)-N-acetyl-alpha-D-glucosaminyl-diphospho-ditrans,octacis-undecaprenol
KEGG glycan G00177
Also called: Und-PP-GlcNAc-ManNAc; C55-PP-GlcNAc-ManNAc; (GlcNAc)1 (ManNAc)1 (PP-Und)1

[Properties]
- Mass: 406.4 (PP-Und)
- Composition: (GlcNAc)1 (ManNAc)1 (PP-Und)1

[Pathways]
- Teichoic acid biosynthesis (map00552)

[Comment]
- Same as: C04881

[Cross-references]
- GlyTouCan: G74826DP
- JCGGDB: JCGG-STR007937

[References]
- Ginsberg C et al. In vitro reconstitution of two essential steps in wall teichoic acid biosynthesis. ACS Chem Biol 1:25-8 (2006) PMID:17163636
- Zhang YH et al. Acceptor substrate selectivity and kinetic mechanism of Bacillus subtilis TagA. Biochemistry 45:10895-904 (2006) PMID:16953575
- Wu X et al. Wall teichoic acids: physiology and applications. FEMS Microbiol Rev 45:fuaa064 (2021) PMID:33270820
